Enzyme: bacterial non-heme ferritin
EC 1.16.3.2
Class: Oxidoreductases > Oxidizing metal ions > With oxygen as acceptor
Systematic name: Fe(II):oxygen oxidoreductase ([FeO(OH)]core-producing)
Also called: FtnA; HuHF

## Reaction
- 4 Fe(II) + O2 + 6 H2O = 4 [FeO(OH)] + 8 H+ (overall reaction)
- (1a) 2 Fe(II) + O2 + 4 H2O = 2 [FeO(OH)] + 4 H+ + H2O2
- (1b) 2 Fe(II) + H2O2 + 2 H2O = 2 [FeO(OH)] + 4 H+

## Reactions in KEGG
- 4 Fe2+ + Oxygen + 6 H2O <=> 4 Iron(III) oxide-hydroxide + 8 H+ (R13250)
- 2 Fe2+ + Oxygen + 4 H2O <=> 2 Iron(III) oxide-hydroxide + 4 H+ + Hydrogen peroxide (R13251)
- 2 Fe2+ + Hydrogen peroxide + 2 H2O <=> 2 Iron(III) oxide-hydroxide + 4 H+ (R13252)

## Substrates
- Fe(II); O2; H2O; H2O2

## Products
- [FeO(OH)]; H+; H2O2

## Comment
- Ferritins are intracellular iron-storage and detoxification proteins found in all kingdoms of life. They are formed from two subunits that co-assemble in various ratios to form a spherical protein shell. Thousands of mineralized iron atoms are stored within the core of the structure. The product of dioxygen reduction by the bacterial non-heme ferritin is hydrogen peroxide, which is consumed in a subsequent reaction.

## Orthologs
- ferritin (ftnA, ftn, K02217): E. coli ftnA

## History
- EC 1.16.3.2 created 2014

## References
- Hudson AJ et al. Overproduction, purification and characterization of the Escherichia coli ferritin. Eur J Biochem 218:985-95 (1993) PMID:8281950
- Stillman TJ et al. The high-resolution X-ray crystallographic structure of the ferritin (EcFtnA) of Escherichia coli; comparison with human H ferritin (HuHF) and the structures of the Fe(3+) and Zn(2+) derivatives. J Mol Biol 307:587-603 (2001) PMID:11254384
- Bou-Abdallah F et al. Functionality of the three-site ferroxidase center of Escherichia coli bacterial  ferritin (EcFtnA). Biochemistry 53:483-95 (2014) PMID:24380371
